# PHF3
Organism: Homo sapiens
Identifier: Q92576
Protein name: PHD finger protein 3

Regulation collected from pathway and interaction resources:
- ATM (Serine-protein kinase ATM) acts on PHF3 [SPIKE; PMID 17525332]
- AR (Androgen receptor) regulates transcription of PHF3 [HTRIdb; PMID 20610535]

Intercellular roles and location: intracellular